MNXR137221: [Acyl-carrier-protein] acetyltransferase

Reaction: octadecanoyl-CoA + ACP = CoA + stearoyl-ACP
Not balanced or not checked.

The same reaction in each source database:
- ModelSEED rxn12936 ([Acyl-carrier-protein] acetyltransferase; FAS1_8_c): CoA + stearoyl-ACP = ACP + octadecanoyl-CoA
